Organism: Homo sapiens
Modification: phosphorylation

Substrates and sites (the sources may list a subunit or partner of the modifying enzyme):
1. EIF2S1: Ser52 [KEA, REACH, RLIMS-P, SIGNOR, Sparser; PMID 10504407, 10542257, 11337501, 16179258, 1677563, 3352609, 8099443, 9819435, 9930704, 17940089, 19583950, 20454906, 21919885, 22355110, 22593757, 24706853, 25079372, 27613409, 28671615, 28781602, 29281830, 30070006, 30196486, 30804176, 31211507, 31937829, 32455578, 32513922, 33764298, 34153074, 34315882, 8181058]
2. MARS1: Ser229 [PhosphoSite]; Ser472 [PhosphoSite]; Ser662 [PhosphoSite, REACH, SIGNOR; PMID 22106287, 23427196]

Enzyme: EIF2AK4
Protein name: eIF-2-alpha kinase GCN2